3-acetyldeoxynivalenol
Gallus gallus, Comparative Toxicogenomics Database, MeSH C043247

Interactions in context:
- [fumonisin B1 co-treated with HT-2 toxin co-treated with T-2 Toxin co-treated with deoxynivalenol co-treated with 3-acetyldeoxynivalenol co-treated with 15-acetyldeoxynivalenol] affects the expression of AHR1A mRNA (PMID 38092155)
- [fumonisin B1 co-treated with HT-2 toxin co-treated with T-2 Toxin co-treated with deoxynivalenol co-treated with 3-acetyldeoxynivalenol co-treated with 15-acetyldeoxynivalenol] affects the expression of AHRR mRNA (PMID 38092155)
- [fumonisin B1 co-treated with HT-2 toxin co-treated with T-2 Toxin co-treated with deoxynivalenol co-treated with 3-acetyldeoxynivalenol co-treated with 15-acetyldeoxynivalenol] affects the expression of CYP1A2 mRNA (PMID 38092155)
- [fumonisin B1 co-treated with HT-2 toxin co-treated with T-2 Toxin co-treated with deoxynivalenol co-treated with 3-acetyldeoxynivalenol co-treated with 15-acetyldeoxynivalenol] results in increased expression of GPX3 mRNA (PMID 38092155)
- [fumonisin B1 co-treated with HT-2 toxin co-treated with T-2 Toxin co-treated with deoxynivalenol co-treated with 3-acetyldeoxynivalenol co-treated with 15-acetyldeoxynivalenol] results in increased expression of GPX4 mRNA (PMID 38092155)
- [fumonisin B1 co-treated with HT-2 toxin co-treated with T-2 Toxin co-treated with deoxynivalenol co-treated with 3-acetyldeoxynivalenol co-treated with 15-acetyldeoxynivalenol] results in increased expression of GSR mRNA (PMID 38092155)
- [fumonisin B1 co-treated with HT-2 toxin co-treated with T-2 Toxin co-treated with deoxynivalenol co-treated with 3-acetyldeoxynivalenol co-treated with 15-acetyldeoxynivalenol] results in increased expression of GSS mRNA (PMID 38092155)
- [fumonisin B1 co-treated with HT-2 toxin co-treated with T-2 Toxin co-treated with deoxynivalenol co-treated with 3-acetyldeoxynivalenol co-treated with 15-acetyldeoxynivalenol] affects the expression of HSP90AA1 mRNA (PMID 38092155)
- [fumonisin B1 co-treated with HT-2 toxin co-treated with T-2 Toxin co-treated with deoxynivalenol co-treated with 3-acetyldeoxynivalenol co-treated with 15-acetyldeoxynivalenol] affects the expression of KEAP1 mRNA (PMID 38092155)
- [fumonisin B1 co-treated with HT-2 toxin co-treated with T-2 Toxin co-treated with deoxynivalenol co-treated with 3-acetyldeoxynivalenol co-treated with 15-acetyldeoxynivalenol] affects the expression of NFE2L2 mRNA (PMID 38092155)
- [fumonisin B1 co-treated with HT-2 toxin co-treated with T-2 Toxin co-treated with deoxynivalenol co-treated with 3-acetyldeoxynivalenol co-treated with 15-acetyldeoxynivalenol] affects the expression of NFKB1 mRNA (PMID 38092155)
